Signed pathway graph from Reactome. Organism: Homo sapiens.

H2O activates or gives rise to (+) H2O2; Acetyl-CoA; H+; NADH; Octanoyl-CoA; CoA; Acetate
DPN activates or gives rise to (+) H2O2; Acetyl-CoA; H+; NADH; Octanoyl-CoA
O2 activates or gives rise to (+) Acetyl-CoA; H+; NADH; Octanoyl-CoA; H2O2
Carnitine activates or gives rise to (+) CoA; O-Acetylcarnitine
ACOT8 activates or gives rise to (+) Acetate
ACOX1 homodimer activates or gives rise to (+) H2O2
HSD17B4 dimer activates or gives rise to (+) NADH
UniProt:P43155 CRAT activates or gives rise to (+) O-Acetylcarnitine
CoA activates or gives rise to (+) H2O2; Acetyl-CoA; H+; NADH; Octanoyl-CoA
Acetyl-CoA activates or gives rise to (+) O-Acetylcarnitine; CoA; Acetate

Genes (4): ACOT8, ACOX1, CRAT, HSD17B4

Pathway: Beta-oxidation of very long chain fatty acids